Organism: Staphylococcus aureus (strain Mu50 / ATCC 700699)

Member: Phosphate acyltransferase, gene plsX (SAV1229), UniProt P65738, EC 2.3.1.274
  a fatty acyl-[ACP] + phosphate = an acyl phosphate + holo-[ACP] [RHEA:42292]
  Location: Cytoplasm
  Evidence for the pathway: by sequence model
Member: Glycerol-3-phosphate acyltransferase, gene plsY (SAV1353), UniProt P67163, EC 2.3.1.275
  an acyl phosphate + sn-glycerol 3-phosphate = a 1-acyl-sn-glycero-3-phosphate + phosphate [RHEA:34075]
  Location: Cell membrane; Multi-pass membrane protein
  Function: Catalyzes the transfer of an acyl group from acyl-phosphate (acyl-PO(4)) to glycerol-3-phosphate (G3P) to form lysophosphatidic acid (LPA). This enzyme utilizes acyl-phosphate as fatty acyl donor, but not acyl-CoA or acyl-ACP.
  Evidence for the pathway: by sequence model

Pathway: phospholipid metabolism (lipid metabolism) in Staphylococcus aureus (strain Mu50 / ATCC 700699).
